Automatic matches of the figure's words to Drosophila melanogaster gene names (unchecked): Akh, hth, InR, Chc, vg, vi

Caption: Shown are genes, which we found co-expressed in the QCM (orange color) and in other queen modules (greenish color) across the nutrient-sensing pathways (i) IIS and (ii) TOR, (iii) neuro-hormonal regulation of metabolic processes, (iv) JH signaling (including trehalose transport) (upper part), (v) CHC production, and (vi) vitellogenesis. The left part of the figure depicts gene regulatory pathways related to neuroendocrine and IIS/TOR signaling while the right parts concentrate on fecundity- and CHC-related processes. Both parts are connected by transport processes via the hemolymph. The general gene and pathway relationships are based on studies of D. melanogaster, mosquitos, nonsocial cockroaches and social insects (for details, see main text). Circles/double bars represent genes, squares represent gene ‘clusters’, arrows indicate activation, and stop bars denote repression. Solid versus dashed lines represent direct versus supposed indirect interactions requiring further investigation. IPC insulin producing cells, CC corpus cardiacum, CA corpora allata. For further information and gene names, see text.
Paper: Transcriptomic analyses of the termite, Cryptotermes secundus, reveal a gene network underlying a long lifespan and high fecundity. Silu Lin, et al. Commun Biol. 2021;4:384. PMC7985136, Fig. 5
Pathway figure: Transcriptomic analyses of the termite, Cryptotermes secundus, reveal a gene network underlying a long lifespan and high fecundity
